MYL4 (myosin, light chain 4, alkali; atrial, embryonic)
Signalling relations curated in SPIKE. Organism: Homo sapiens.

Member of: ELC (muscle) (family)